L-lysine biosynthesis via DAP pathway in Teredinibacter turnerae (strain ATCC 39867 / T7901)

Class: Amino-acid biosynthesis

Sub-pathway: (S)-tetrahydrodipicolinate from L-aspartate
Step 3 of 4: 4-hydroxy-tetrahydrodipicolinate synthase, gene dapA (TERTU_0979), UniProt C5BQD1, EC 4.3.3.7
  L-aspartate 4-semialdehyde + pyruvate = (2S,4S)-4-hydroxy-2,3,4,5-tetrahydrodipicolinate + H2O + H(+) [RHEA:34171]
  Location: Cytoplasm
  Function: Catalyzes the condensation of (S)-aspartate-beta-semialdehyde [(S)-ASA] and pyruvate to 4-hydroxy-tetrahydrodipicolinate (HTPA).
  Evidence for the pathway: by sequence model
Step 4 of 4: 4-hydroxy-tetrahydrodipicolinate reductase, gene dapB (TERTU_3294), UniProt C5BQ31, EC 1.17.1.8
  (S)-2,3,4,5-tetrahydrodipicolinate + NAD(+) + H2O = (2S,4S)-4-hydroxy-2,3,4,5-tetrahydrodipicolinate + NADH + H(+) [RHEA:35323]
  (S)-2,3,4,5-tetrahydrodipicolinate + NADP(+) + H2O = (2S,4S)-4-hydroxy-2,3,4,5-tetrahydrodipicolinate + NADPH + H(+) [RHEA:35331]
  Location: Cytoplasm
  Function: Catalyzes the conversion of 4-hydroxy-tetrahydrodipicolinate (HTPA) to tetrahydrodipicolinate.
  Evidence for the pathway: by sequence model

Sub-pathway: LL-2,6-diaminopimelate from (S)-tetrahydrodipicolinate (succinylase route)
Step 3 of 3: Succinyl-diaminopimelate desuccinylase, gene dapE (TERTU_0998), UniProt C5BQE9, EC 3.5.1.18
  N-succinyl-(2S,6S)-2,6-diaminopimelate + H2O = (2S,6S)-2,6-diaminopimelate + succinate [RHEA:22608]
  Cofactors: Zn(2+), Co(2+)
  Evidence for the pathway: by sequence model

Sub-pathway: DL-2,6-diaminopimelate from LL-2,6-diaminopimelate
Step 1 of 1: Diaminopimelate epimerase, gene dapF (TERTU_4180), UniProt C5BUL6, EC 5.1.1.7
  (2S,6S)-2,6-diaminopimelate = meso-2,6-diaminopimelate [RHEA:15393]
  Location: Cytoplasm
  Evidence for the pathway: by sequence model
